Automatic matches of the figure's words to Homo sapiens gene names (unchecked): G6PD, F2, GAPDH, TSC2, SIK2, TSC1, ENO1, RHEB, LDHA, MTOR, CRTC3, HDAC4, HDAC10

Caption: LKB1 in glucose metabolic reprogramming. LKB1 controls glucose metabolism by inducing the expression of several genes that encode the enzymes of glycolysis, aerobic oxidation, the pentose phosphate pathway, and gluconeogenesis. Abbreviations: hexokinase II (HK II), phosphofructokinase 1 (PFK1), aldolase (ALDO), glyceraldehyde 3-phosphatedehydrogenase (GAPDH), phosphoglycerate kinase (PGK), α-enolase (ENO1), pyruvate kinase (PK), glucose (Glc), glucose-6-phosphate (G-6-P), fructose-6-phosphate (F-6-P), fructose-1,6-bisphosphate (FBP), glyceraldehyde-3-phosphate (GAP), 1,3-diphosphoglycerate (1,3-P2G), 3-phosphoglycerate (3-PG), phosphoenolpyruvate (PEP), 6-phosphofructo-2-kinase/fructose-2,6-bisphosphatase 3 (PFKBP3), fructose 2,6-bisphosphate (F-2,6-BP).
Paper: LKB1 deficiency-induced metabolic reprogramming in tumorigenesis and non-neoplastic diseases. Yanghe Zhang, et al. Mol Metab. 2021 Feb;44:101131. PMC7753952, F1
Pathway figure: LKB1 in glucose metabolic reprogramming
